Recon 2: Nucleotide salvage pathway
Organism: Homo sapiens
3 reactions and 2 genes.

1. adenine phosphoribosyltransferase (ADPT), EC 2.4.2.7
   Adenine + 5-Phospho-alpha-D-ribose 1-diphosphate -> AMP + Diphosphate  (cytosol)
   Genes: APRT
   Evidence: PMID 14674717, 15196008

2. guanine phosphoribosyltransferase (GUAPRT), EC 2.4.2.8
   5-Phospho-alpha-D-ribose 1-diphosphate + Guanine -> Diphosphate + GMP  (cytosol)
   Genes: HPRT1
   Evidence: PMID 3008106, 6853490
   Note: Guanine and 6-mercaptopurine can replace hypoxanthine  EC added (2.4.2.7 makes the same reaction) IT

3. hypoxanthine phosphoribosyltransferase (Hypoxanthine) (HXPRT), EC 2.4.2.8
   5-Phospho-alpha-D-ribose 1-diphosphate + Hypoxanthine -> Diphosphate + IMP  (cytosol)
   Genes: HPRT1
   Evidence: PMID 3008106, 6853490
   Note: Guanine (see GUAPRT) and 6-mercaptopurine can replace hypoxanthine

Genes: APRT, HPRT1